von Willebrand Factor (von Willebrand factor, VWF, UniProt L8E853)

Organism: not recorded

Regulation:
von Willebrand Factor activates (+) Glycoprotein IIb/IIIa